# kexin
KEGG ortholog K01341
Symbol: KEX2
EC: 3.4.21.61

Functional classification:
  KEGG Orthology (KO) > Brite Hierarchies > Protein families: metabolism > Peptidases and inhibitors
  KEGG Orthology (KO) > Brite Hierarchies > Protein families: genetic information processing > Chaperones and folding catalysts
  Enzymes > 3. Hydrolases > 3.4  Acting on peptide bonds (peptidases) > 3.4.21  Serine endopeptidases > 3.4.21.61  kexin
  Peptidases and inhibitors > Serine peptidases > Family S8: subtilisin family
  Chaperones and folding catalysts > Intramolecular chaperones > Subtilisin family

Genes in model organisms:
  Saccharomyces cerevisiae (budding yeast): KEX2
  Schizosaccharomyces pombe (fission yeast): krp1

References:
  Mizuno K et al. Yeast KEX2 genes encodes an endopeptidase homologous to subtilisin-like serine proteases. Biochem Biophys Res Commun 156:246-54 (1988) PMID:2845974
  Ladds G and Davey J. Identification of proteases with shared functions to the proprotein processing protease Krp1 in the fission yeast Schizosaccharomyces pombe. Mol Microbiol 38:839-53 (2000) PMID:11115118
